Ortholog: uncharacterized protein
KEGG ortholog K09963

Functional classification
* KEGG Orthology (KO) > Not Included in Pathway or Brite > Poorly characterized > Function unknown

Cross-references
* COG: COG3589
